p53 directs lipid and amino acid metabolism during stress
Regulation of Cellular Metabolism and Hypoxia by p53. Timothy J. Humpton, et al. Cold Spring Harb Perspect Med. 2016 Jul;6(7):a026146. PMC4930918, F3

p53 directs lipid and amino acid metabolism during stress. In response to a shortage of lipids (orange arrows) or serine (blue arrows), p53 is activated by nutrient-sensing pathways including 5′-AMP-activated protein kinase (AMPK) and eIF2α. For lipids, p53 acts to suppress fatty acid synthesis and promote increased fatty acid oxidation (FAO) to maintain mitochondrial respiration. Similarly, serine withdrawal causes p53 to promote cell-cycle arrest, increased glutathione production, and decreased nucleotide synthesis to conserve remaining stores. FAs, Fatty acids, mTOR, mammalian target of rapamycin; SREBP, sterol regulatory element-binding protein; GSH, glutathione; AA, amino acid; FASN, fatty acid synthetase; ACC, acetyl-CoA carboxylase; ACLY, ATP citrate lyase; FA, TCA, tricarboxylic acid; ROS, reactive oxygen species; lightning bolt, phosphorylation event; red cross, pathway inhibition.

Automatic matches of the figure's words to Homo sapiens gene names (unchecked): FAS, EIF2A, ACLY, CPT1C, ACAD11
